MNXR150515: dienelactone hydrolase

Reaction: H(+) + 3-chloro-2-methyl-dienelactone + H2O = 3-Chloro-2-methylmaleylacetate
Mass and charge balanced.
Compounds:
- H(+) (MNXM1; mnx:PROTON), H, charge 1, SMILES [H+]
- 3-chloro-2-methyl-dienelactone (MNXM741552; metacycM:CPD-10849), C7H4ClO4, charge -1, SMILES CC1=C(Cl)/C(=C\C(=O)[O-])OC1=O
- H2O (WATER; mnx:WATER), H2O, charge 0, SMILES [H]O[H]
- 3-Chloro-2-methylmaleylacetate (MNXM6788; chebi:81661), C7H7ClO5, charge 0, SMILES C/C(C(=O)O)=C(\Cl)C(=O)CC(=O)O
EC numbers: 3.1.1.45 (carboxymethylenebutenolidase)

The same reaction in each source database:
- MetaCyc RXN-10107: 3-chloro-2-methyl-dienelactone + H2O => 3-chloro-2-methyl-maleylacetate + H+
- ModelSEED rxn16082 (dienelactone hydrolase; R09220): H2O + 3-Chloro-2-methyldienelactone = H+ + 3-Chloro-2-methylmaleylacetate
